BACTEROIDES FRAGILIS TOXIN COORDINATES A PRO-CARCINOGENIC INFLAMMATORY CASCADE VIA TARGETING OF COLONIC EPITHELIAL CELLS
BACTEROIDES FRAGILIS TOXIN COORDINATES A PRO-CARCINOGENIC INFLAMMATORY CASCADE VIA TARGETING OF COLONIC EPITHELIAL CELLS. Liam Chung, et al. Cell Host Microbe. ;23(2):203-214.e5. PMC5954996, Figure 7

Collectively the data herein support a model whereby ETBF infection triggers a specific relay of cellular interactions initiated by the action of the single bacterial virulence protein, BFT, on CECs that results first in IL-17-producing mucosal immune cells that then turn to act on the CECs to initiate a NFκB-associated CEC immune response that directs distal colon myeloid mucosal infiltration key to ETBF tumor localization in the distal colon. ETBF orchestrated colon carcinogenesis occurs in the absence of IL-6 and IL-23. CEC Stat3 activation is a necessary, but not sufficient, complement to the actions of IL-17. Steps in this model include: 1, ETBF produces BFT, a zinc-metalloprotease that induces E-cadherin cleavage that contributes to barrier permeability dysfunction as well as Wnt/βcatenin and NF-κB signaling pathway activation. 2, a diminished colonic mucosal barrier likely contributes to resident myeloid cells activation that contributes to the rapid onset ETBF IL-17 signature characterized by the accumulation of Th17, γδT17 and ILC3. Further, dependent on redundant cytokines due to the BFT virulence protein of ETBF, Stat3 is highly activated in lamina propia ICs including lymphocytes and myeloid cells. 3, IL-17/IL-17R and BFT signaling pathways converge on CECs to activate a distal colon NF-κB cascade resulting in the production of a C-X-C chemokine distal colon mucosal gradient, including CXCL1 (homologous to human IL-8). 4, although the ETBF-altered colon barrier progressively recovers its integrity, ETBF persistence maintains IL-17 production and the chemokine gradient that promotes the accumulation of distal colon MDSCs, including high proportions of PMN-MDSC. 5, the oncogenic properties of BFT including BFT-induced CEC proliferation and DNA damage likely allow the rapid loss of the second Apc allele (loss of heterozygosity, LOH) and rapid promotion of microadenoma formation (; ). MDSC accumulation in the distal colon provides growth factors promoting adenoma growth.

Possible Homo sapiens genes, matched automatically to the figure's text: STAT3, APC, CDH1, CTNNB1
